delphinidin 3-O-(6''-O-malonyl)-beta-glucoside (cpd24928) in ModelSEED biochemistry

formula C24H21O15, charge -1, mass 550.0; SMILES O=C([O-])CC(=O)OC[C@H]1O[C@@H](Oc2cc3c([O-])cc(O)cc3[o+]c2-c2cc(O)c(O)c(O)c2)[C@H](O)[C@@H](O)[C@@H]1O; InChIKey FNFHDAUGLIPVPU-XQKZCQIMSA-M

Synonyms: 5,7-dioxido-2-(3,4,5-trihydroxyphenyl)chromenium-3-yl 6-O-(carboxylatoacetyl)-beta-D-glucopyranoside; delphinidin 3-O-(6''-O-malonyl)-beta-D-glucoside

MetaCyc CPD-7862; ChEBI 77887

Formed in:
- Malonyl-CoA + Mirtillin <=> CoA + delphinidin 3-O-(6''-O-malonyl)-beta-glucoside (rxn24689, EC 2.3.1.171)
Consumed in:
- delphinidin 3-O-(6''-O-malonyl)-beta-glucoside + 2 UDP-GLUCOSE => 2 UDP + 2 H+ + Ternatin C5 (rxn23654, EC 2.4.1.249)
- delphinidin 3-O-(6''-O-malonyl)-beta-glucoside + UDP-GLUCOSE => UDP + H+ + Delphinidin 3-O-(6''-O-malonyl)-beta-glucoside-3'-O-beta-glucoside (rxn24690)
- 2 UDP-glucose + delphinidin 3-O-(6''-O-malonyl)-beta-glucoside => 2 UDP + 2 H+ + Ternatin C5 (rxn37188, EC 2.4.1.249)
- UDP-glucose + delphinidin 3-O-(6''-O-malonyl)-beta-glucoside => UDP + H+ + Delphinidin 3-O-(6''-O-malonyl)-beta-glucoside-3'-O-beta-glucoside (rxn37349)
- 2 UDP-glucose + delphinidin 3-O-(6''-O-malonyl)-beta-glucoside => 2 UDP + 2 H+ + ternatin C5 (rxn50068)